Molecular basis for AD and interaction with neurogenesis in the adult hippocampus
Adult hippocampal neurogenesis and its role in Alzheimer's disease. Yangling Mu, et al. Mol Neurodegener. 2011;6:85-85. PMC3261815, F2

Molecular basis for AD and interaction with neurogenesis in the adult hippocampus. In the non-amyloidogenic pathway, APP is processed by α-secretase that cleaves within the Aβ domain. sAPPα and a membrane-bound carboxyl-terminal fragment are generated. In the amyloidogenic pathway, APP is sequentially cleaved by β- and γ-secretases to release the neurotoxic Aβ peptide. β-secretase cleavage of APP forms a secreted ectodomain sAPPβ and a membrane-bound fragment. Cleavage of the latter product generates AICD and Aβ. Suggested functions of relevant signal molecules in adult hippocampal neurogenesis are summarized.

Text mining of the figure suggests these Homo sapiens genes: PARP2
